Organism: Nitrobacter hamburgensis (strain DSM 10229 / NCIMB 13809 / X14)

Sub-pathway: acetyl-CoA from acetate
Step 1 of 2: Acetate kinase, gene ackA (Nham_0865), UniProt Q1QPW6, EC 2.7.2.1
  acetate + ATP = acetyl phosphate + ADP [RHEA:11352]
  Cofactors: Mg(2+), Mn(2+)
  Location: Cytoplasm
  Function: Catalyzes the formation of acetyl phosphate from acetate and ATP. Can also catalyze the reverse reaction.
  Evidence for the pathway: by sequence model

Pathway: acetyl-CoA biosynthesis (metabolic intermediate biosynthesis) in Nitrobacter hamburgensis (strain DSM 10229 / NCIMB 13809 / X14).
